Candidate Homo sapiens genes, from OCR of the figure and alias matching: VEGFC, HMOX1, MTOR, HIF1A, AKT1, AKT2, MAPKAP1, VEGFB, RICTOR, RPTOR, MLST8, PGF, AKT3, VEGFD, VEGFA, PDK1

Caption: Proposed Model For the Convergence of Signaling Between mTOR and PPARγ Agonists in Endothelial Cells. In the absence of sirolimus, our results suggests that activation of PPAR responsive gene such as VEGF may lead to the activation of their respective receptors on the cell surface. This may result in a subsequent activation of the PI3-Akt-mTOR pathway that is necessary for VEGF expression and the reendothelization of bare and drug eluting stents. In the presence of SRL, inhibition of Akt signaling, through inhibition of TORC2 results in a reduction in VEGF expression and presumably a reduction in endothelial cell growth. Furthermore, our data demonstrates that mTOR is critical for PPARγ mediated gene transcription and SRL reduces PPARγ binding to its promoter, thereby reducing VEGF expression. Optimal transcription of PPARγ responsive genes requires Akt2 activation, but remains unknown if translocation of Akt to the nucleus or a downstream mediator is directly involved. RSG also modulates the mTOR pathway through inhibition of p70s6k which is independent of its effects on PPARγ.
Paper: Differential Healing After Sirolimus, Paclitaxel and Bare Metal Stent Placement in Combination with PPARγ Agonists: Requirement for mTOR/Akt2 in PPARγ Activation. Aloke V. Finn, et al. Circ Res. ;105(10):1003-1012. PMC4492118, F6
Pathway figure: Proposed Model For the Convergence of Signaling Between mTOR and PPARG Agonists in Endothelial Cells
